WWTR1: pathway-derived functional interactions
Reactome functional interaction network. Organism: Homo sapiens.

- WWTR1 acts on and is inhibited (-) by [activation, inhibition, same reaction] YAP1.
- WWTR1 acts on and is inhibited (-) by [activation, inhibition] HDAC1, HDAC3, TGIF1, TGIF2, ZNF521.
- WWTR1 is acted on by [activation, same complex, shared input] AMOT, AMOTL1, AMOTL2.
- WWTR1 is acted on by [activation] ABL1.
- WWTR1 is acted on by [catalysis] LATS1, LATS2, MOB1A, MOB1B.
- WWTR1 is functionally linked, without direction, to [same complex, same reaction, shared input] TEAD1, TEAD2, TEAD3, TEAD4.
- WWTR1 is functionally linked, without direction, to [same complex, shared input] DVL2, EGR2, KAT2B, SOX10, TBX5, TJP1, TJP2, YWHAE.
- WWTR1 is functionally linked, without direction, to [same reaction] ATP1B4, GATA4, HIPK1, HIPK2, MAF, NKX2-5, RB1, SNW1.
- WWTR1 is inhibited by (-) [inhibition, same complex, shared input] RUNX2, SMAD2, SMAD3, SMAD4.
- WWTR1 is inhibited by (-) [inhibition] CBFB, SMAD7.